Organism: Homo sapiens
Source: CollecTRI2
Regulator class: candidate transcription cofactor
Content: signed links from curated resources and from text mining of abstracts (ExTRI2); counts in brackets are statements of an increase or a decrease

Activated targets (3):
- DNM1L (dynamin 1L): ExTRI2; PMID 38223458
- INSR (insulin receptor): ExTRI2; PMID 37909854
- STAT3 (signal transducer and activator of transcription 3): ExTRI2; PMID 33630762

Repressed targets (4):
- AGRP (agouti related neuropeptide): ExTRI2; PMID 31127052
- AGT (angiotensinogen): ExTRI2 (0 up, 2 down); PMID 31422694, 34303879
- NOS1 (nitric oxide synthase 1): ExTRI2 (0 up, 2 down); PMID 12606778
- POMC (proopiomelanocortin): ExTRI2 (1 up, 3 down); PMID 38223458, 31127052

Regulator: BBS1 (Bardet-Biedl syndrome 1)
